Organism: Homo sapiens
Source: Almen2009, classes

Members (10):
- SLC9A1, SLC9A2, SLC9A3, SLC9A4, SLC9A5, SLC9A7, SLC9A8, SLC9A9, SLC9C1, SLC9C2

Category: Other;SLC;SLC9